Pathway figure: Schematic illustration of mitochondrial active ETC complexes
Paper: Power of an Organic Electron Acceptor in Modulation of Intracellular Mitochondrial Reactive Oxygen Species: Inducing JNK- and Caspase-Dependent Apoptosis of Cancer Cells. Saswat Mohapatra, et al. ACS Omega. 2021 Mar 23;6(11):7815-7828. PMC7992140, Figure 3
Candidate Homo sapiens genes, from OCR of the figure and alias matching: WDTC1

Caption: (A) Schematic illustration of mitochondrial active ETC complexes. NADH as a source of electron to start the electron transfer through various complexes to produce ATP in the absence of BBT. (B) Whereas in the presence of BBT (green spheres) that binds close to the FMN site (red spheres), it shows electron acceptance from NADH, thus hindering the overall pathway of electron transfer and ATP generation, resulting to an increase in ROS production. NADH: nicotinamide adenine dinucleotide hydrogen, and ATP: adenosine triphosphate.
